Reaction: (5Z,8Z,11Z,14Z)-eicosatetraenoyl-CoA [side 1] + H(+) [side 2] + ADP [side 2] + phosphate [side 2] = (5Z,8Z,11Z,14Z)-eicosatetraenoyl-CoA [side 2] + ATP [side 2] + H2O [side 2]
Mass and charge balanced. Transport between compartments.
Compounds:
- (5Z,8Z,11Z,14Z)-eicosatetraenoyl-CoA (MNXM1104493; chebi:57368), C41H62N7O17P3S, charge -4, SMILES CCCCC/C=C\C/C=C\C/C=C\C/C=C\CCCC(=O)SCCNC(=O)CCNC(=O)[C@H](O)C(C)(C)COP(=O)([O-])OP(=O)([O-])OC[C@H]1O[C@@H](N2C=NC3=C2N=CN=C3N)[C@H](O)[C@@H]1OP(=O)([O-])[O-]
- H(+) (MNXM1; mnx:PROTON), H, charge 1, SMILES [H+]
- ADP (MNXM40333; chebi:456216), C10H12N5O10P2, charge -3, SMILES NC1=NC=NC2=C1N=CN2[C@@H]1O[C@H](COP(=O)([O-])OP(=O)([O-])[O-])[C@@H](O)[C@H]1O
- phosphate (MNXM9; chebi:43474), HO4P, charge -2, SMILES [H]OP(=O)([O-])[O-]
- ATP (MNXM3; chebi:30616), C10H12N5O13P3, charge -4, SMILES NC1=NC=NC2=C1N=CN2[C@@H]1O[C@H](COP(=O)([O-])OP(=O)([O-])OP(=O)([O-])[O-])[C@@H](O)[C@H]1O
- H2O (WATER; mnx:WATER), H2O, charge 0, SMILES [H]O[H]

The same reaction in each source database:
- BiGG: ADP C10H12N5O10P2 [cytosol] + H+ [cytosol] + Phosphate [cytosol] + C20:4-CoA [peroxisome] = ATP C10H12N5O13P3 [cytosol] + H2O H2O [cytosol] + C20:4-CoA [cytosol]
- VMH: Water [cytosol] + ATP [cytosol] + arachidonoyl-CoA(4-) [cytosol] => h [cytosol] + ADP [cytosol] + hydrogenphosphate [cytosol] + arachidonoyl-CoA(4-) [peroxisome]

Names: ATP-binding Cassette (ABC)
EC numbers: 3.A.1.203.3
Source identifiers: BiGG r2503, VMH r2503
MetaNetX MNXR106315
